L-lysine biosynthesis via DAP pathway in Desulforamulus reducens (strain ATCC BAA-1160 / DSM 100696 / MI-1) (Desulfotomaculum reducens)

Class: Amino-acid biosynthesis

Sub-pathway: (S)-tetrahydrodipicolinate from L-aspartate
Step 3 of 4: 4-hydroxy-tetrahydrodipicolinate synthase, gene dapA (Dred_1939), UniProt A4J5V5, EC 4.3.3.7
  L-aspartate 4-semialdehyde + pyruvate = (2S,4S)-4-hydroxy-2,3,4,5-tetrahydrodipicolinate + H2O + H(+) [RHEA:34171]
  Location: Cytoplasm
  Evidence for the pathway: by sequence model

Sub-pathway: DL-2,6-diaminopimelate from LL-2,6-diaminopimelate
Step 1 of 1: Diaminopimelate epimerase, gene dapF (Dred_1694), UniProt A4J568, EC 5.1.1.7
  (2S,6S)-2,6-diaminopimelate = meso-2,6-diaminopimelate [RHEA:15393]
  Location: Cytoplasm
  Evidence for the pathway: by sequence model
